********VARIANT CODES:*************

1.11 - complete set of mannose operon genes - a pathway from Mannose to GDP-mannose using extracellular mannose and possibly fructose6P;

1.1 position one after dot shows the presence of complete EII protein of mannose PTS system ( subunits A+B+C+D, as in Escherichia coli);

1.11 position two after dot shows the presence of the regulator of the mannose operon (Transcriptional antiterminator ManR or Putative regulator ManO);

2.0 - the path from F6P to GDP-Man (see diagram) is present, no transport genes;

3.0 - specific Shewanella pathway (see Shewanella amazonensis SB2B)
x - "x" stands for a missing gene in the module .

Literature:
Transport and catabolism of D-mannose in Rhizobium meliloti. Arias A Journal of bacteriology 1982 Sep, PMID 6286588

These are the curators' notes on the SEED subsystem Mannose Metabolism.